nr1h3, nuclear receptor subfamily 1, group H, member 3 (Danio rerio)

Lipid-related gene in the LIPID MAPS Proteome Database (LMP011936). Gene ID 548341. UniProt Q56A56.

Synonyms: im:7141239; wu:fd59b01; zgc:113339; zgc:158542
Similarity: Belongs to the nuclear hormone receptor family.
Similarity: Contains nuclear receptor DNA-binding domain.
GO function: sequence-specific DNA binding (IEA); sequence-specific DNA binding transcription factor activity (IEA); steroid hormone receptor activity (IEA); zinc ion binding (IEA)
GO process: transcription, DNA-templated (IEA)
GO component: nucleus (IEA)
Domains: Liver X receptor; Nuclear hormone receptor, ligand-binding; Nuclear hormone receptor, ligand-binding, core; Steroid hormone receptor; Zinc finger, NHR/GATA-type; Zinc finger, nuclear hormone receptor-type